Target: STXBP5L
Organism: Homo sapiens
Identifier: Q9Y2K9
Protein name: Syntaxin-binding protein 5-like

Regulation collected from pathway and interaction resources:
- FOXP3 (Forkhead box protein P3) regulates transcription of STXBP5L [HTRIdb; PMID 20554955]

Intercellular roles and location: intracellular, plasma membrane